Reactions and enzymes of one metabolic pathway
1. a (3R)-3-hydroxyacyl-[acyl-carrier protein] + a UDP-3-O-[(3R)-3-hydroxyacyl]-alpha-D-glucosamine = a UDP-2-N,3-O-bis[(3R)-3-hydroxyacyl]-alpha-D-glucosamine + a holo-[acyl-carrier protein]
   enzyme: UDP-3-O-(3-hydroxyacyl)glucosamine N-acyltransferase (EC 2.3.1.191) [Escherichia coli K-12 lpxD; Arabidopsis thaliana LPXD1]
   note: natural substrates, generic, protein
   ids: MetaCyc RXN-22482; BRENDA BR49174
2. lipid IVA + CMP-beta-Kdo = alpha-Kdo-(2->6)-lipid IVA + CMP
   enzyme: lipid IVA 3-deoxy-D-manno-octulosonic acid transferase (EC 2.4.99.12) [Escherichia coli K-12 waaA; Arabidopsis thaliana KDTA]; (Kdo)-lipid IVA 3-deoxy-D-manno-octulosonic acid transferase (EC 2.4.99.13) [Escherichia coli K-12 waaA; Arabidopsis thaliana KDTA]
   note: natural substrates
   ids: KEGG R04658; MetaCyc KDOTRANS-RXN,RXN-22486; BRENDA BR49179,BS402335,BS423803
3. UDP-3-O-[(3R)-3-hydroxyacyl]-N-acetyl-alpha-D-glucosamine + H2O <=> UDP-3-O-[(3R)-3-hydroxyacyl]-alpha-D-glucosamine + Acetate
   enzyme: UDP-3-O-acyl-N-acetylglucosamine deacetylase (EC 3.5.1.108) [Escherichia coli K-12 lpxC; Arabidopsis thaliana LPXC1, LPXC2, LPXC3, LPXC4, LPXC5]
   note: natural substrates, generic
   ids: MetaCyc RXN-22481; BRENDA BR49202
4. UDP-2,3-bis((R)-3-hydroxytetradecanoyl)-alpha-D-glucosamine + 2,3-bis((R)-3-hydroxytetradecanoyl)-alpha-D-glucosaminyl 1-phosphate = UDP + 2,3-bis((R)-3-hydroxytetradecanoyl)-beta-D-glucosaminyl-(1->6)-2,3-bis((R)-3-hydroxytetradecanoyl)-alpha-D-glucosaminyl 1-phosphate
   enzyme: lipid-A-disaccharide synthase (EC 2.4.1.182) [Escherichia coli K-12 lpxB; Arabidopsis thaliana LPXB]
   note: natural substrates
   ids: KEGG R04606; MetaCyc LIPIDADISACCHARIDESYNTH-RXN; SABIO-RK 4275; BRENDA BS355101,BS422082
5. CMP-3-deoxy-beta-D-manno-oct-2-ulopyranosylonate + 3-deoxy-beta-D-manno-oct-2-ulopyranosylonyl-(2->6)-2-deoxy-2-([(3R)-3-hydroxyacyl]amino)-3-O-[(3R)-3-hydroxyacyl]-4-O-phospho-beta-D-glucopyranosyl-(1->6)-2-deoxy-3-O-[(3R)-3-hydroxyacyl]-2-([(3R)-3-hydroxyacyl]amino)-1-O-phospho-alpha-D-glucopyranose = CMP + 3-deoxy-beta-D-manno-oct-2-ulopyranosylonyl-(2->4)-3-deoxy-beta-D-manno-oct-2-ulopyranosylonyl-(2->6)-2-deoxy-2-([(3R)-3-hydroxyacyl]amino)-3-O-[(3R)-3-hydroxyacyl]-4-O-phospho-beta-D-glucopyranosyl-(1->6)-2-deoxy-3-O-[(3R)-3-hydroxyacyl]-2-([(3R)-3-hydroxyacyl]amino)-1-O-phospho-alpha-D-glucopyranose
   enzyme: (Kdo)-lipid IVA 3-deoxy-D-manno-octulosonic acid transferase (EC 2.4.99.13) [Escherichia coli K-12 waaA; Arabidopsis thaliana KDTA]
   note: natural substrates
   ids: KEGG R05074,R06285; MetaCyc KDOTRANS2-RXN,RXN-22487; BRENDA BR49180,BS422764
6. a palmitoleoyl-[acyl-carrier protein] + alpha-Kdo-(2->4)-alpha-Kdo-(2->6)-lipid IVA = alpha-Kdo-(2->4)-alpha-Kdo-(2->6)-(palmitoleoyl)-lipid IVA + a [acyl-carrier protein]
   enzyme: Kdo2-lipid IVA palmitoleoyltransferase (EC 2.3.1.242) [Escherichia coli K-12 lpxP]
   note: natural substrates, generic, protein
   ids: MetaCyc PALMITOTRANS-RXN; BRENDA BS427337
7. a tetradecanoyl-[acyl-carrier protein] + dodecanoyl-Kdo2-lipid IVA = dodecanoyl-(tetradecanoyl)-Kdo2-lipid IVA + an [acyl-carrier protein]
   enzyme: acyl-Kdo2-lipid IVA acyltransferase (EC 2.3.1.243) [Escherichia coli K-12 lpxM]
   note: natural substrates, generic, protein
   ids: KEGG R05075; MetaCyc MYRISTOYLACYLTRAN-RXN; BRENDA BS454219
8. a dodecanoyl-[acyl-carrier protein] + Kdo2-lipid IVA = dodecanoyl-Kdo2-lipid IVA + an [acyl-carrier protein]
   enzyme: Kdo2-lipid IVA acyltransferase (EC 2.3.1.241) [Escherichia coli K-12 lpxL]
   note: natural substrates
   ids: KEGG R05146; MetaCyc LAUROYLACYLTRAN-RXN; SABIO-RK 9226; BRENDA BS455136
9. UDP-2,3-bis((3R)-3-hydroxymyristoyl)alpha-D-glucosamine + H2O = 2,3-bis((3R)-3-hydroxymyristoyl)-beta-D-glucosaminyl 1-phosphate + UMP
   enzyme: UDP-2,3-diacylglucosamine diphosphatase (EC 3.6.1.54) [Escherichia coli K-12 lpxH]
   note: natural substrates
   ids: BRENDA BS402961
10. (R)-3-hydroxytetradecanoyl-[acyl-carrier protein] + UDP-N-acetyl-alpha-D-glucosamine = [acyl-carrier protein] + UDP-3-O-(3-hydroxytetradecanoyl)-N-acetyl-alpha-D-glucosamine
   enzyme: acyl-[acyl-carrier-protein]-UDP-N-acetylglucosamine O-acyltransferase (EC 2.3.1.129) [Escherichia coli K-12 lpxA; Arabidopsis thaliana LPXA]
   note: natural substrates, protein
   ids: BRENDA BS370322
11. UDP-alpha-D-glucose + alpha-L-glycero-D-manno-heptosyl-(1->3)-alpha-L-glycero-D-manno-heptosyl-(1->5)-[(3-deoxy-alpha-D-manno-oct-2-ulopyranosylonate)-(2->4)]-(3-deoxy-alpha-D-manno-oct-2-ulopyranosylonate)-(2->6)-2-deoxy-2-[[(3R)-3-(dodecanoyloxy)tetradecanoyl]amino]-3-O-[(3R)-3-(tetradecanoyloxy)tetradecanoyl]-4-O-phospho-beta-D-glucopyranosyl-(1->6)-2-deoxy-3-O-[(3R)-3-hydroxytetradecanoyl]-2-[[(3R)-3-hydroxytetradecanoyl]amino]-1-O-phosphono-alpha-D-glucopyranose = UDP + alpha-D-glucosyl-(1->3)-alpha-L-glycero-D-manno-heptosyl-(1->3)-alpha-L-glycero-D-manno-heptosyl-(1->5)-[(3-deoxy-alpha-D-manno-oct-2-ulopyranosylonate)-(2->4)]-(3-deoxy-alpha-D-manno-oct-2-ulopyranosylonate)-(2->6)-2-deoxy-2-[[(3R)-3-(dodecanoyloxy)tetradecanoyl]amino]-3-O-[(3R)-3-(tetradecanoyloxy)tetradecanoyl]-4-O-phospho-beta-D-glucopyranosyl-(1->6)-2-deoxy-3-O-[(3R)-3-hydroxytetradecanoyl]-2-[[(3R)-3-hydroxytetradecanoyl]amino]-1-O-phosphono-alpha-D-glucopyranose
   enzyme: glucosyltransferase Waag (EC 2.4.1.B64)
   note: natural substrates
   ids: BRENDA BR51116
12. ADP-L-glycero-beta-D-manno-heptose + Kdo2-lipid A = ADP + Hep2-Kdo2-lipid A
   enzyme: lipopolysaccharide heptosyltransferase II (EC 2.4.99.24) [Escherichia coli K-12 waaF]
   note: natural substrates
   ids: BRENDA BS436289
13. ADP-L-glycero-beta-D-manno-heptose + an alpha-Hep-(1->5)-[alpha-Kdo-(2->4)]-alpha-Kdo-(2->6)-[lipid A] = ADP + an alpha-Hep-(1->3)-alpha-Hep-(1->5)-[alpha-Kdo-(2->4)]-alpha-Kdo-(2->6)-[lipid A]
   enzyme: lipopolysaccharide heptosyltransferase II (EC 2.4.99.24) [Escherichia coli K-12 waaF]
   note: natural substrates, generic
   ids: BRENDA BR51118
14. ATP + 2-deoxy-2-([(3R)-3-hydroxyacyl]amino)-3-O-[(3R)-3-hydroxyacyl]-beta-D-glucopyranosyl-(1->6)-2-deoxy-3-O-[(3R)-3-hydroxyacyl]-2-([(3R)-3-hydroxyacyl]amino)-1-O-phospho-alpha-D-glucopyranose = ADP + 2-deoxy-2-([(3R)-3-hydroxyacyl]amino)-3-O-[(3R)-3-hydroxyacyl]-4-O-phospho-beta-D-glucopyranosyl-(1->6)-2-deoxy-3-O-[(3R)-3-hydroxyacyl]-2-([(3R)-3-hydroxyacyl]amino)-1-O-phospho-alpha-D-glucopyranose
   enzyme: tetraacyldisaccharide 4'-kinase (EC 2.7.1.130) [Escherichia coli K-12 lpxK; Arabidopsis thaliana LPXK]
   note: natural substrates
   ids: BRENDA BR47743
Gene names in square brackets are Swiss-Prot proteins with that EC number.

Pathway: lipid A biosynthesis (BRENDA pathway; reactions matched in BKMS-react)